ribonuclease U2 (EC 4.6.1.20): catalytic mechanism

Catalyses the two-stage endonucleolytic cleavage of nucleoside 3'-phosphates and 3'-phosphooligonucleotides ending in A-P or G-P with 2',3'-cyclic phosphate intermediates. The enzyme contains an isoaspartate residue.
Reference protein: Ribonuclease U2, RNU2 (P00654) of Ustilago sphaerogena (Smut fungus)
Reaction: water (CHEBI:15377) + RNA polyanion (CHEBI:83400) => 3'-end ribonucleotide 3'-phosphate(3-) residue (CHEBI:83062) + ribonucleoside 3'-monophosphate(2-) (CHEBI:13197) + hydron (CHEBI:15378)

Catalytic residues:
- Glu62 (Glu62 in PDB 1rtu chain A, CATH 3.10.450.30): proton shuttle (general acid/base)
- His101 (His101 in PDB 1rtu chain A, CATH 3.10.450.30): proton shuttle (general acid/base)
- Arg85 (Arg85 in PDB 1rtu chain A, CATH 3.10.450.30): electrostatic stabiliser
- His41 (His41 in PDB 1rtu chain A, CATH 3.10.450.30): proton shuttle (general acid/base)

Mechanism proposal 1 (rating 3 of 3): The reaction occurs in a two-step process with cleavage of the RNA chain by transesterification of a 5'-phosphoester bond to form a 2',3'-cyclic phosphate terminus in the first step, followed by hydrolysis of the cyclic phosphate to form a 3'-phosphate in a second, independent step.
Step 1. 
References: Crystal structure of Ustilago sphaerogena ribonuclease U2 at 1.8 A resolution. (PMID:7492561); Isomerization mechanism of aspartate to isoaspartate implied by structures of Ustilago sphaerogena ribonuclease U2 complexed with adenosine 3'-monophosphate. (PMID:20606265)
